DIETARY HYPERGLYCEMIA, GLYCEMIC INDEX AND METABOLIC RETINAL DISEASES
DIETARY HYPERGLYCEMIA, GLYCEMIC INDEX AND METABOLIC RETINAL DISEASES. Chung-Jung Chiu, et al. Prog Retin Eye Res. ;30(1):18-53. PMC4005015, F6

Under hyperglycemia, AR reduces glucose to sorbitol (a polyol or sugar alcohol), which is later oxidized to fructose. In this process, the AR consumes cofactor NADPH. Therefore, the hyperglycemic polyol pathway consumes NADPH and hence results in the depletion of GSH. This increases intracellular oxidative stress.
